Ortholog: Fas-binding factor 1
KEGG ortholog K16471
Symbol: FBF1, ALB

Functional classification:
* KEGG Orthology (KO) > Brite Hierarchies > Protein families: signaling and cellular processes > Cilium and associated proteins
* Cilium and associated proteins > Primary cilia and associated proteins > Other primary cilia associated proteins

Genes in model organisms:
* Homo sapiens (human): FBF1
* Mus musculus (house mouse): Fbf1
* Drosophila melanogaster (fruit fly): twy
* Caenorhabditis elegans (nematode): dyf-19
* Rattus norvegicus (rat): Fbf1
* Danio rerio (zebrafish): fbf1

References:
* Sugimoto M et al. The keratin-binding protein Albatross regulates polarization of epithelial cells. J Cell Biol 183:19-28 (2008) doi:10.1083/jcb.200803133
